galETKM
Escherichia coli K-12 MG1655, RegulonDB 14.5

Location: 787797-792055, reverse strand
Promoter sequences: the transcription start is the capital letter

Genes in order:
1. galE (b0759): UDP-glucose 4-epimerase
2. galT (b0758): galactose-1-phosphate uridylyltransferase
3. galK (b0757): galactokinase
4. galM (b0756): galactose-1-epimerase

Transcription units:
- galE, from promoter galEp1 (sigma70), start -26 from galE, sequence gattccactaatttattccatgtcacacttttcgcatctttgttatgctatggttatttcAtaccataagcctaatggagc; activated by CRP-cyclic-AMP; repressed by GalS, H-NS, HU, GalR; ends at a mapped terminator. Strong evidence, PMID 18374359, 24794565, 35695461.
- galE, from promoter galEp2 (sigma70), start -31 from galE, sequence taaacgattccactaatttattccatgtcacacttttcgcatctttgttatgctatggttAtttcataccataagcctaat; activated by GalS-D-galactose, GalR-D-galactose; repressed by GalS, GalR, HU, CRP-cyclic-AMP. Strong evidence, PMID 18374359, 24794565.
- galE, galT, from promoter galEp1 (sigma70), start -26 from galE, sequence gattccactaatttattccatgtcacacttttcgcatctttgttatgctatggttatttcAtaccataagcctaatggagc; activated by CRP-cyclic-AMP; repressed by GalS, H-NS, HU, GalR; ends at a mapped terminator. Strong evidence, PMID 18374359, 24598256.
- galE, galT, from promoter galEp2 (sigma70), start -31 from galE, sequence taaacgattccactaatttattccatgtcacacttttcgcatctttgttatgctatggttAtttcataccataagcctaat; activated by GalS-D-galactose, GalR-D-galactose; repressed by GalS, GalR, HU, CRP-cyclic-AMP. Strong evidence, PMID 18374359, 24598256.
- galE, galT, galK, from promoter galEp1 (sigma70), start -26 from galE, sequence gattccactaatttattccatgtcacacttttcgcatctttgttatgctatggttatttcAtaccataagcctaatggagc; activated by CRP-cyclic-AMP; repressed by GalS, H-NS, HU, GalR; ends at a mapped terminator. Strong evidence, PMID 18374359, 24794565.
- galE, galT, galK, from promoter galEp2 (sigma70), start -31 from galE, sequence taaacgattccactaatttattccatgtcacacttttcgcatctttgttatgctatggttAtttcataccataagcctaat; activated by GalS-D-galactose, GalR-D-galactose; repressed by GalS, GalR, HU, CRP-cyclic-AMP. Strong evidence, PMID 18374359, 24794565.
- galK, from promoter galKp, start -484 from galK, sequence ttgggcaaatagcttcctgcctaacgaagctgagcgcgaagaccgcctgcaaaaagaataTtttgccgaacagaaatcacc. Strong evidence, PMID 18374359.
- galE, galT, galK, from promoter galEp (sigma38), start -26 from galE, sequence gattccactaatttattccatgtcacacttttcgcatctttgttatgctatggttatttcAtaccataagcctaatggagc; activated by CRP-cyclic-AMP; repressed by GalS, GalR, HU, H-NS; ends at a mapped terminator. Strong evidence, PMID 18374359, 24794565.
- galE, galT, from promoter galEp (sigma38), start -26 from galE, sequence gattccactaatttattccatgtcacacttttcgcatctttgttatgctatggttatttcAtaccataagcctaatggagc; activated by CRP-cyclic-AMP; repressed by GalS, GalR, HU, H-NS; ends at a mapped terminator. Strong evidence, PMID 18374359, 24598256.
- galE, from promoter galEp (sigma38), start -26 from galE, sequence gattccactaatttattccatgtcacacttttcgcatctttgttatgctatggttatttcAtaccataagcctaatggagc; activated by CRP-cyclic-AMP; repressed by GalS, GalR, HU, H-NS; ends at a mapped terminator. Strong evidence, PMID 18374359, 24794565, 35695461.
- galE, galT, galK, galM, from promoter galEp (sigma38), start -26 from galE, sequence gattccactaatttattccatgtcacacttttcgcatctttgttatgctatggttatttcAtaccataagcctaatggagc; activated by CRP-cyclic-AMP; repressed by GalS, GalR, HU, H-NS; ends at a mapped terminator. Strong evidence, PMID 11298753, 7023696, 20923764, 36936984, 26501343, 18374359, 17630975, 24794565.
- galE, galT, galK, galM, from promoter galEp3, start -122 from galE, sequence gcgtcttttttcagataaaaagcgcaatcattcataaaccctctgttttataatcacttaAtcgcgcataaaaaacggcta; ends at a mapped terminator. Strong evidence, PMID 11298753, 7023696, 17630975.
- galE, galT, galK, galM, from promoter galEp1 (sigma70), start -26 from galE, sequence gattccactaatttattccatgtcacacttttcgcatctttgttatgctatggttatttcAtaccataagcctaatggagc; activated by CRP-cyclic-AMP; repressed by GalS, H-NS, HU, GalR; ends at a mapped terminator. Strong evidence, PMID 11298753, 7023696, 20923764, 26501343, 18374359, 17630975, 24794565.
- galE, galT, galK, galM, from promoter galEp2 (sigma70), start -31 from galE, sequence taaacgattccactaatttattccatgtcacacttttcgcatctttgttatgctatggttAtttcataccataagcctaat; activated by GalS-D-galactose, GalR-D-galactose; repressed by GalS, GalR, HU, CRP-cyclic-AMP; ends at a mapped terminator. Strong evidence, PMID 7023696, 7966338, 20923764, 17630975.
